Curated chemical-gene interactions, Comparative Toxicogenomics Database (part 7 of 7)
Organism: Homo sapiens

- [[Reactive Oxygen Species results in increased oxidation of the compound] which results in decreased ncRNA transcription] which results in increased expression of CDK5R2 mRNA, in Lung, Epithelial Cells, Cell Line (PMID 33656867)
- [[Reactive Oxygen Species results in increased oxidation of the compound] which results in decreased ncRNA transcription] which results in increased expression of CDKN1A mRNA, in Lung, Epithelial Cells, Cell Line (PMID 33656867)
- [[Reactive Oxygen Species results in increased oxidation of the compound] which results in decreased ncRNA transcription] which results in increased expression of CGB7 mRNA, in Lung, Epithelial Cells, Cell Line (PMID 33656867)
- [[Reactive Oxygen Species results in increased oxidation of the compound] which results in decreased ncRNA transcription] which results in increased expression of CHRD mRNA, in Lung, Epithelial Cells, Cell Line (PMID 33656867)
- [[Reactive Oxygen Species results in increased oxidation of the compound] which results in decreased ncRNA transcription] which results in increased expression of CPM mRNA, in Lung, Epithelial Cells, Cell Line (PMID 33656867)
- [[Reactive Oxygen Species results in increased oxidation of the compound] which results in decreased ncRNA transcription] which results in increased expression of CREB5 mRNA, in Lung, Epithelial Cells, Cell Line (PMID 33656867)
- [[Reactive Oxygen Species results in increased oxidation of the compound] which results in decreased ncRNA transcription] which results in increased expression of DHODH mRNA, in Lung, Epithelial Cells, Cell Line (PMID 33656867)
- [[Reactive Oxygen Species results in increased oxidation of the compound] which results in decreased ncRNA transcription] which results in increased expression of ETFDH mRNA, in Lung, Epithelial Cells, Cell Line (PMID 33656867)
- [[Reactive Oxygen Species results in increased oxidation of the compound] which results in decreased ncRNA transcription] which results in increased expression of FAM84B mRNA, in Lung, Epithelial Cells, Cell Line (PMID 33656867)
- [[Reactive Oxygen Species results in increased oxidation of the compound] which results in decreased ncRNA transcription] which results in increased expression of FLG2 mRNA, in Lung, Epithelial Cells, Cell Line (PMID 33656867)
- [[Reactive Oxygen Species results in increased oxidation of the compound] which results in decreased ncRNA transcription] which results in increased expression of HMGCS1 mRNA, in Lung, Epithelial Cells, Cell Line (PMID 33656867)
- [[Reactive Oxygen Species results in increased oxidation of the compound] which results in decreased ncRNA transcription] which results in increased expression of ICOSLG mRNA, in Lung, Epithelial Cells, Cell Line (PMID 33656867)
- [[Reactive Oxygen Species results in increased oxidation of the compound] which results in decreased ncRNA transcription] which results in increased expression of IGFALS mRNA, in Lung, Epithelial Cells, Cell Line (PMID 33656867)
- [[Reactive Oxygen Species results in increased oxidation of the compound] which results in decreased ncRNA transcription] which results in increased expression of INPP5J mRNA, in Lung, Epithelial Cells, Cell Line (PMID 33656867)
- [[Reactive Oxygen Species results in increased oxidation of the compound] which results in decreased ncRNA transcription] which results in increased expression of LHX3 mRNA, in Lung, Epithelial Cells, Cell Line (PMID 33656867)
- [[Reactive Oxygen Species results in increased oxidation of the compound] which results in decreased ncRNA transcription] which results in increased expression of MID1IP1 mRNA, in Lung, Epithelial Cells, Cell Line (PMID 33656867)
- [[Reactive Oxygen Species results in increased oxidation of the compound] which results in decreased ncRNA transcription] which results in increased expression of MMP24 mRNA, in Lung, Epithelial Cells, Cell Line (PMID 33656867)
- [[Reactive Oxygen Species results in increased oxidation of the compound] which results in decreased ncRNA transcription] which results in increased expression of MSN mRNA, in Lung, Epithelial Cells, Cell Line (PMID 33656867)
- [[Reactive Oxygen Species results in increased oxidation of the compound] which results in decreased ncRNA transcription] which results in increased expression of MYBBP1A mRNA, in Lung, Epithelial Cells, Cell Line (PMID 33656867)
- [[Reactive Oxygen Species results in increased oxidation of the compound] which results in decreased ncRNA transcription] which results in increased expression of NLN mRNA, in Lung, Epithelial Cells, Cell Line (PMID 33656867)
- [[Reactive Oxygen Species results in increased oxidation of the compound] which results in decreased ncRNA transcription] which results in increased expression of NTF4 mRNA, in Lung, Epithelial Cells, Cell Line (PMID 33656867)
- [[Reactive Oxygen Species results in increased oxidation of the compound] which results in decreased ncRNA transcription] which results in increased expression of PRPH mRNA, in Lung, Epithelial Cells, Cell Line (PMID 33656867)
- [[Reactive Oxygen Species results in increased oxidation of the compound] which results in decreased ncRNA transcription] which results in increased expression of PRRX2 mRNA, in Lung, Epithelial Cells, Cell Line (PMID 33656867)
- [[Reactive Oxygen Species results in increased oxidation of the compound] which results in decreased ncRNA transcription] which results in increased expression of S100A1 mRNA, in Lung, Epithelial Cells, Cell Line (PMID 33656867)
- [[Reactive Oxygen Species results in increased oxidation of the compound] which results in decreased ncRNA transcription] which results in increased expression of SCAMP5 mRNA, in Lung, Epithelial Cells, Cell Line (PMID 33656867)
- [[Reactive Oxygen Species results in increased oxidation of the compound] which results in decreased ncRNA transcription] which results in increased expression of SRCIN1 mRNA, in Lung, Epithelial Cells, Cell Line (PMID 33656867)
- [[Reactive Oxygen Species results in increased oxidation of the compound] which results in decreased ncRNA transcription] which results in increased expression of STARD13 mRNA, in Lung, Epithelial Cells, Cell Line (PMID 33656867)
- [[Reactive Oxygen Species results in increased oxidation of the compound] which results in decreased ncRNA transcription] which results in increased expression of TBXA2R mRNA, in Lung, Epithelial Cells, Cell Line (PMID 33656867)
- [[Reactive Oxygen Species results in increased oxidation of the compound] which results in decreased ncRNA transcription] which results in increased expression of TET2 mRNA, in Lung, Epithelial Cells, Cell Line (PMID 33656867)
- [[Reactive Oxygen Species results in increased oxidation of the compound] which results in decreased ncRNA transcription] which results in increased expression of THSD4 mRNA, in Lung, Epithelial Cells, Cell Line (PMID 33656867)
- [[Reactive Oxygen Species results in increased oxidation of the compound] which results in decreased ncRNA transcription] which results in increased expression of TNRC18 mRNA, in Lung, Epithelial Cells, Cell Line (PMID 33656867)
- [[Reactive Oxygen Species results in increased oxidation of the compound] which results in decreased ncRNA transcription] which results in increased expression of UCN2 mRNA, in Lung, Epithelial Cells, Cell Line (PMID 33656867)
- [[Reactive Oxygen Species results in increased oxidation of the compound] which results in decreased ncRNA transcription] which results in increased expression of YWHAZ mRNA, in Lung, Epithelial Cells, Cell Line (PMID 33656867)
- [[Reactive Oxygen Species results in increased oxidation of the compound] which results in decreased ncRNA transcription] which results in increased expression of ZBTB43 mRNA, in Lung, Epithelial Cells, Cell Line (PMID 33656867)
- [[Reactive Oxygen Species results in increased oxidation of the compound] which results in decreased ncRNA transcription] which results in increased expression of ZNF746 mRNA, in Lung, Epithelial Cells, Cell Line (PMID 33656867)
- [[Reactive Oxygen Species results in increased oxidation of the compound] which results in increased ncRNA transcription] which affects the expression of AAK1 mRNA, in Lung, Epithelial Cells, Cell Line (PMID 33656867)
- [[Reactive Oxygen Species results in increased oxidation of the compound] which results in increased ncRNA transcription] which affects the expression of MPP6 mRNA, in Lung, Epithelial Cells, Cell Line (PMID 33656867)
- [[Reactive Oxygen Species results in increased oxidation of the compound] which results in increased ncRNA transcription] which affects the expression of TEP1 mRNA, in Lung, Epithelial Cells, Cell Line (PMID 33656867)
- [[Reactive Oxygen Species results in increased oxidation of the compound] which results in increased ncRNA transcription] which affects the expression of TP53INP2 mRNA, in Lung, Epithelial Cells, Cell Line (PMID 33656867)
- [[Reactive Oxygen Species results in increased oxidation of the compound] which results in increased ncRNA transcription] which results in decreased expression of ACHE mRNA, in Lung, Epithelial Cells, Cell Line (PMID 33656867)
- [[Reactive Oxygen Species results in increased oxidation of the compound] which results in increased ncRNA transcription] which results in decreased expression of CCDC157 mRNA, in Lung, Epithelial Cells, Cell Line (PMID 33656867)
- [[Reactive Oxygen Species results in increased oxidation of the compound] which results in increased ncRNA transcription] which results in decreased expression of CDH8 mRNA, in Lung, Epithelial Cells, Cell Line (PMID 33656867)
- [[Reactive Oxygen Species results in increased oxidation of the compound] which results in increased ncRNA transcription] which results in decreased expression of COL6A3 mRNA, in Lung, Epithelial Cells, Cell Line (PMID 33656867)
- [[Reactive Oxygen Species results in increased oxidation of the compound] which results in increased ncRNA transcription] which results in decreased expression of CPA4 mRNA, in Lung, Epithelial Cells, Cell Line (PMID 33656867)
- [[Reactive Oxygen Species results in increased oxidation of the compound] which results in increased ncRNA transcription] which results in decreased expression of DDX59 mRNA, in Lung, Epithelial Cells, Cell Line (PMID 33656867)
- [[Reactive Oxygen Species results in increased oxidation of the compound] which results in increased ncRNA transcription] which results in decreased expression of DRAXIN mRNA, in Lung, Epithelial Cells, Cell Line (PMID 33656867)
- [[Reactive Oxygen Species results in increased oxidation of the compound] which results in increased ncRNA transcription] which results in decreased expression of EMP3 mRNA, in Lung, Epithelial Cells, Cell Line (PMID 33656867)
- [[Reactive Oxygen Species results in increased oxidation of the compound] which results in increased ncRNA transcription] which results in decreased expression of EXT1 mRNA, in Lung, Epithelial Cells, Cell Line (PMID 33656867)
- [[Reactive Oxygen Species results in increased oxidation of the compound] which results in increased ncRNA transcription] which results in decreased expression of FGF2 mRNA, in Lung, Epithelial Cells, Cell Line (PMID 33656867)
- [[Reactive Oxygen Species results in increased oxidation of the compound] which results in increased ncRNA transcription] which results in decreased expression of GXYLT1 mRNA, in Lung, Epithelial Cells, Cell Line (PMID 33656867)
- [[Reactive Oxygen Species results in increased oxidation of the compound] which results in increased ncRNA transcription] which results in decreased expression of NPTXR mRNA, in Lung, Epithelial Cells, Cell Line (PMID 33656867)
- [[Reactive Oxygen Species results in increased oxidation of the compound] which results in increased ncRNA transcription] which results in decreased expression of OTP mRNA, in Lung, Epithelial Cells, Cell Line (PMID 33656867)
- [[Reactive Oxygen Species results in increased oxidation of the compound] which results in increased ncRNA transcription] which results in decreased expression of PNMA2 mRNA, in Lung, Epithelial Cells, Cell Line (PMID 33656867)
- [[Reactive Oxygen Species results in increased oxidation of the compound] which results in increased ncRNA transcription] which results in decreased expression of RET mRNA, in Lung, Epithelial Cells, Cell Line (PMID 33656867)
- [[Reactive Oxygen Species results in increased oxidation of the compound] which results in increased ncRNA transcription] which results in decreased expression of RSU1 mRNA, in Lung, Epithelial Cells, Cell Line (PMID 33656867)
- [[Reactive Oxygen Species results in increased oxidation of the compound] which results in increased ncRNA transcription] which results in decreased expression of SH2D4B mRNA, in Lung, Epithelial Cells, Cell Line (PMID 33656867)
- [[Reactive Oxygen Species results in increased oxidation of the compound] which results in increased ncRNA transcription] which results in decreased expression of STC1 mRNA, in Lung, Epithelial Cells, Cell Line (PMID 33656867)
- [[Reactive Oxygen Species results in increased oxidation of the compound] which results in increased ncRNA transcription] which results in decreased expression of TSLP mRNA, in Lung, Epithelial Cells, Cell Line (PMID 33656867)
- [[Reactive Oxygen Species results in increased oxidation of the compound] which results in increased ncRNA transcription] which results in decreased expression of VSIG1 mRNA, in Lung, Epithelial Cells, Cell Line (PMID 33656867)
- [[Reactive Oxygen Species results in increased oxidation of the compound] which results in increased ncRNA transcription] which results in decreased expression of ZNF660 mRNA, in Lung, Epithelial Cells, Cell Line (PMID 33656867)
- [[Reactive Oxygen Species results in increased oxidation of the compound] which results in increased ncRNA transcription] which results in decreased expression of ZNF697 mRNA, in Lung, Epithelial Cells, Cell Line (PMID 33656867)
- [[Reactive Oxygen Species results in increased oxidation of the compound] which results in increased ncRNA transcription] which results in increased expression of ADAMTS2 mRNA, in Lung, Epithelial Cells, Cell Line (PMID 33656867)
- [[Reactive Oxygen Species results in increased oxidation of the compound] which results in increased ncRNA transcription] which results in increased expression of ADGRE2 mRNA, in Lung, Epithelial Cells, Cell Line (PMID 33656867)
- [[Reactive Oxygen Species results in increased oxidation of the compound] which results in increased ncRNA transcription] which results in increased expression of ADISSP mRNA, in Lung, Epithelial Cells, Cell Line (PMID 33656867)
- [[Reactive Oxygen Species results in increased oxidation of the compound] which results in increased ncRNA transcription] which results in increased expression of AKAP1 mRNA, in Lung, Epithelial Cells, Cell Line (PMID 33656867)
- [[Reactive Oxygen Species results in increased oxidation of the compound] which results in increased ncRNA transcription] which results in increased expression of CHST1 mRNA, in Lung, Epithelial Cells, Cell Line (PMID 33656867)
- [[Reactive Oxygen Species results in increased oxidation of the compound] which results in increased ncRNA transcription] which results in increased expression of CIMAP3 mRNA, in Lung, Epithelial Cells, Cell Line (PMID 33656867)
- [[Reactive Oxygen Species results in increased oxidation of the compound] which results in increased ncRNA transcription] which results in increased expression of COL5A3 mRNA, in Lung, Epithelial Cells, Cell Line (PMID 33656867)
- [[Reactive Oxygen Species results in increased oxidation of the compound] which results in increased ncRNA transcription] which results in increased expression of EEIG1 mRNA, in Lung, Epithelial Cells, Cell Line (PMID 33656867)
- [[Reactive Oxygen Species results in increased oxidation of the compound] which results in increased ncRNA transcription] which results in increased expression of ERN1 mRNA, in Lung, Epithelial Cells, Cell Line (PMID 33656867)
- [[Reactive Oxygen Species results in increased oxidation of the compound] which results in increased ncRNA transcription] which results in increased expression of FDXACB1 mRNA, in Lung, Epithelial Cells, Cell Line (PMID 33656867)
- [[Reactive Oxygen Species results in increased oxidation of the compound] which results in increased ncRNA transcription] which results in increased expression of FSTL4 mRNA, in Lung, Epithelial Cells, Cell Line (PMID 33656867)
- [[Reactive Oxygen Species results in increased oxidation of the compound] which results in increased ncRNA transcription] which results in increased expression of GLI2 mRNA, in Lung, Epithelial Cells, Cell Line (PMID 33656867)
- [[Reactive Oxygen Species results in increased oxidation of the compound] which results in increased ncRNA transcription] which results in increased expression of GRAMD4 mRNA, in Lung, Epithelial Cells, Cell Line (PMID 33656867)
- [[Reactive Oxygen Species results in increased oxidation of the compound] which results in increased ncRNA transcription] which results in increased expression of GSDMC mRNA, in Lung, Epithelial Cells, Cell Line (PMID 33656867)
- [[Reactive Oxygen Species results in increased oxidation of the compound] which results in increased ncRNA transcription] which results in increased expression of HMGCS1 mRNA, in Lung, Epithelial Cells, Cell Line (PMID 33656867)
- [[Reactive Oxygen Species results in increased oxidation of the compound] which results in increased ncRNA transcription] which results in increased expression of HOXB4 mRNA, in Lung, Epithelial Cells, Cell Line (PMID 33656867)
- [[Reactive Oxygen Species results in increased oxidation of the compound] which results in increased ncRNA transcription] which results in increased expression of HOXB9 mRNA, in Lung, Epithelial Cells, Cell Line (PMID 33656867)
- [[Reactive Oxygen Species results in increased oxidation of the compound] which results in increased ncRNA transcription] which results in increased expression of IFNL1 mRNA, in Lung, Epithelial Cells, Cell Line (PMID 33656867)
- [[Reactive Oxygen Species results in increased oxidation of the compound] which results in increased ncRNA transcription] which results in increased expression of LASP1 mRNA, in Lung, Epithelial Cells, Cell Line (PMID 33656867)
- [[Reactive Oxygen Species results in increased oxidation of the compound] which results in increased ncRNA transcription] which results in increased expression of LINGO1 mRNA, in Lung, Epithelial Cells, Cell Line (PMID 33656867)
- [[Reactive Oxygen Species results in increased oxidation of the compound] which results in increased ncRNA transcription] which results in increased expression of LMOD1 mRNA, in Lung, Epithelial Cells, Cell Line (PMID 33656867)
- [[Reactive Oxygen Species results in increased oxidation of the compound] which results in increased ncRNA transcription] which results in increased expression of LURAP1 mRNA, in Lung, Epithelial Cells, Cell Line (PMID 33656867)
- [[Reactive Oxygen Species results in increased oxidation of the compound] which results in increased ncRNA transcription] which results in increased expression of MAFB mRNA, in Lung, Epithelial Cells, Cell Line (PMID 33656867)
- [[Reactive Oxygen Species results in increased oxidation of the compound] which results in increased ncRNA transcription] which results in increased expression of MMP19 mRNA, in Lung, Epithelial Cells, Cell Line (PMID 33656867)
- [[Reactive Oxygen Species results in increased oxidation of the compound] which results in increased ncRNA transcription] which results in increased expression of MR1 mRNA, in Lung, Epithelial Cells, Cell Line (PMID 33656867)
- [[Reactive Oxygen Species results in increased oxidation of the compound] which results in increased ncRNA transcription] which results in increased expression of NHS mRNA, in Lung, Epithelial Cells, Cell Line (PMID 33656867)
- [[Reactive Oxygen Species results in increased oxidation of the compound] which results in increased ncRNA transcription] which results in increased expression of NPIPA1 mRNA, in Lung, Epithelial Cells, Cell Line (PMID 33656867)
- [[Reactive Oxygen Species results in increased oxidation of the compound] which results in increased ncRNA transcription] which results in increased expression of NPIPB2 mRNA, in Lung, Epithelial Cells, Cell Line (PMID 33656867)
- [[Reactive Oxygen Species results in increased oxidation of the compound] which results in increased ncRNA transcription] which results in increased expression of PDGFB mRNA, in Lung, Epithelial Cells, Cell Line (PMID 33656867)
- [[Reactive Oxygen Species results in increased oxidation of the compound] which results in increased ncRNA transcription] which results in increased expression of PDK1 mRNA, in Lung, Epithelial Cells, Cell Line (PMID 33656867)
- [[Reactive Oxygen Species results in increased oxidation of the compound] which results in increased ncRNA transcription] which results in increased expression of PIANP mRNA, in Lung, Epithelial Cells, Cell Line (PMID 33656867)
- [[Reactive Oxygen Species results in increased oxidation of the compound] which results in increased ncRNA transcription] which results in increased expression of PLIN4 mRNA, in Lung, Epithelial Cells, Cell Line (PMID 33656867)
- [[Reactive Oxygen Species results in increased oxidation of the compound] which results in increased ncRNA transcription] which results in increased expression of POPDC2 mRNA, in Lung, Epithelial Cells, Cell Line (PMID 33656867)
- [[Reactive Oxygen Species results in increased oxidation of the compound] which results in increased ncRNA transcription] which results in increased expression of PTRH2 mRNA, in Lung, Epithelial Cells, Cell Line (PMID 33656867)
- [[Reactive Oxygen Species results in increased oxidation of the compound] which results in increased ncRNA transcription] which results in increased expression of RIMS4 mRNA, in Lung, Epithelial Cells, Cell Line (PMID 33656867)
- [[Reactive Oxygen Species results in increased oxidation of the compound] which results in increased ncRNA transcription] which results in increased expression of RPAP2 mRNA, in Lung, Epithelial Cells, Cell Line (PMID 33656867)
- [[Reactive Oxygen Species results in increased oxidation of the compound] which results in increased ncRNA transcription] which results in increased expression of SHANK2 mRNA, in Lung, Epithelial Cells, Cell Line (PMID 33656867)
- [[Reactive Oxygen Species results in increased oxidation of the compound] which results in increased ncRNA transcription] which results in increased expression of SHF mRNA, in Lung, Epithelial Cells, Cell Line (PMID 33656867)
- [[Reactive Oxygen Species results in increased oxidation of the compound] which results in increased ncRNA transcription] which results in increased expression of SLC8A2 mRNA, in Lung, Epithelial Cells, Cell Line (PMID 33656867)
- [[Reactive Oxygen Species results in increased oxidation of the compound] which results in increased ncRNA transcription] which results in increased expression of SOX12 mRNA, in Lung, Epithelial Cells, Cell Line (PMID 33656867)
- [[Reactive Oxygen Species results in increased oxidation of the compound] which results in increased ncRNA transcription] which results in increased expression of SREBF1 mRNA, in Lung, Epithelial Cells, Cell Line (PMID 33656867)
- [[Reactive Oxygen Species results in increased oxidation of the compound] which results in increased ncRNA transcription] which results in increased expression of ST6GAL1 mRNA, in Lung, Epithelial Cells, Cell Line (PMID 33656867)
- [[Reactive Oxygen Species results in increased oxidation of the compound] which results in increased ncRNA transcription] which results in increased expression of TCHH mRNA, in Lung, Epithelial Cells, Cell Line (PMID 33656867)
- [[Reactive Oxygen Species results in increased oxidation of the compound] which results in increased ncRNA transcription] which results in increased expression of TLCD3B mRNA, in Lung, Epithelial Cells, Cell Line (PMID 33656867)
- [[Reactive Oxygen Species results in increased oxidation of the compound] which results in increased ncRNA transcription] which results in increased expression of TPM3 mRNA, in Lung, Epithelial Cells, Cell Line (PMID 33656867)
- [[Reactive Oxygen Species results in increased oxidation of the compound] which results in increased ncRNA transcription] which results in increased expression of TTC39A mRNA, in Lung, Epithelial Cells, Cell Line (PMID 33656867)
- [[Reactive Oxygen Species results in increased oxidation of the compound] which results in increased ncRNA transcription] which results in increased expression of UBASH3B mRNA, in Lung, Epithelial Cells, Cell Line (PMID 33656867)
- [[Reactive Oxygen Species results in increased oxidation of the compound] which results in increased ncRNA transcription] which results in increased expression of WNK4 mRNA, in Lung, Epithelial Cells, Cell Line (PMID 33656867)
- [[Reactive Oxygen Species results in increased oxidation of the compound] which results in increased ncRNA transcription] which results in increased expression of ZNF497 mRNA, in Lung, Epithelial Cells, Cell Line (PMID 33656867)

Compound: dimethylselenide (MeSH C013503)
